Functional roles, each with the reactions it catalyses.

Thioredoxin reductase (EC 1.8.1.9)
  NADPH + H+ + trdox <=> NADP + trdrd (rxn05289)

Name of this SEED subsystem: Thioredoxin-disulfide reductase
Class: Sulfur Metabolism